putrescine degradation IV (MetaCyc pathway; reactions matched in BKMS-react)

1. putrescine + O2 + H2O = 4-aminobutanal + NH3 + H2O2
   enzyme: putrescine oxidase (EC 1.4.3.10); primary-amine oxidase (EC 1.4.3.21) [Homo sapiens AOC2, AOC3, MAOA, MAOB; Mus musculus Aoc2, Aoc3, Maoa, Maob; Escherichia coli K-12 tynA; Arabidopsis thaliana At1g31672, AO1, CuAOalpha2, CuAOalpha3, CuAOgamma1, CuAOgamma2, CuAOzeta]; diamine oxidase (EC 1.4.3.22) [Homo sapiens AOC1; Mus musculus Aoc1]
   note: natural substrates
   ids: KEGG R01151; MetaCyc PUTRESCINE-OXIDASE-RXN; SABIO-RK 1392; BRENDA BR37068
2. 4-aminobutanal + NAD+ + H2O = 4-aminobutanoate + NADH + H+
   enzyme:  (EC 1.2.1); aminobutyraldehyde dehydrogenase (EC 1.2.1.19) [Homo sapiens ALDH1A1, ALDH9A1, ALDH2; Mus musculus Aldh1a1, Aldh9a1, Aldh2; Escherichia coli K-12 patD, puuC; Arabidopsis thaliana ALDH10A8, ALDH10A9]; succinate-semialdehyde dehydrogenase (NAD+) (EC 1.2.1.24) [Homo sapiens ALDH2, ALDH5A1; Mus musculus Aldh2, Aldh5a1; Escherichia coli K-12 puuC; Arabidopsis thaliana ALDH5F1]; aldehyde dehydrogenase (NAD+) (EC 1.2.1.3) [Homo sapiens ALDH1A1, ALDH1B1, ALDH3A2, ALDH3B2, ALDH7A1, ALDH9A1, ALDH2; Mus musculus Aldh1a1, Aldh1a7, Aldh1b1, Aldh3a2, Aldh3b2, Aldh3b3, Aldh7a1, Aldh9a1, Aldh2; Saccharomyces cerevisiae S288C ALD2, ALD3, HFD1; Arabidopsis thaliana ALDH22A1, ALDH2B4, ALDH2B7, ALDH2C4, ALDH3F1, ALDH3H1, ALDH3I1, ALDH7B4; Bacillus subtilis subsp. subtilis str. 168 ywdH, aldX, dhaS, aldY]; 4-trimethylammoniobutyraldehyde dehydrogenase (EC 1.2.1.47) [Homo sapiens ALDH9A1; Mus musculus Aldh9a1; Arabidopsis thaliana ALDH10A8, ALDH10A9]; gamma-guanidinobutyraldehyde dehydrogenase (EC 1.2.1.54) [Arabidopsis thaliana ALDH10A8, ALDH10A9]; betaine-aldehyde dehydrogenase (EC 1.2.1.8) [Homo sapiens ALDH7A1; Mus musculus Aldh7a1; Escherichia coli K-12 betA, betB; Arabidopsis thaliana ALDH10A8, ALDH10A9; Bacillus subtilis subsp. subtilis str. 168 gbsA]
   note: natural substrates
   ids: KEGG R02549; MetaCyc AMINOBUTDEHYDROG-RXN; SABIO-RK 2464; BRENDA BR29390
3. 4-aminobutanal = 1-pyrroline + H2O
   enzyme: no enzyme assigned; putrescine-2-oxoglutarate transaminase (EC 2.6.1.82) [Escherichia coli K-12 patA]
   note: natural substrates
   ids: MetaCyc RXN-6423; BRENDA BR48747
Gene names in square brackets are Swiss-Prot proteins with that EC number.